A biochemical reaction

## Equation
6-Thioinosine-5'-monophosphate + S-Adenosyl-L-methionine <=> 6-Methylthiopurine 5'-monophosphate ribonucleotide + S-Adenosyl-L-homocysteine

## Compounds
  S-Adenosyl-L-methionine (C00019, C15H22N6O5S)
  S-Adenosyl-L-homocysteine (C00021, C14H20N6O5S)
  6-Thioinosine-5'-monophosphate (C04646, C10H13N4O7PS)
  6-Methylthiopurine 5'-monophosphate ribonucleotide (C16615, C11H15N4O7PS)

## Substrate-product pairs
  S-Adenosyl-L-methionine / S-Adenosyl-L-homocysteine (RC00003)
  6-Thioinosine-5'-monophosphate / 6-Methylthiopurine 5'-monophosphate ribonucleotide (RC00980)

## Pathways
  Drug metabolism - other enzymes (map00983)

This reaction is S-adenosyl-L-methionine:6-thioinosine 5'-monophosphate S-methyltransferase.
KEGG reaction R08239

## Enzymes
  thiopurine S-methyltransferase (EC 2.1.1.67)

## Orthologs
  thiopurine S-methyltransferase (TPMT, tpmT, K00569): human TPMT
